Reaction: 2 UDP + Rosuvastatin-glucuronide = 2 UDP-alpha-D-glucuronate + Rosuvastatin
Mass and charge balanced.

The same reaction in each source database:
- BiGG: 2 UDP C9H11N2O12P2 + Rosuvastatin-glucuronide = 2 UDP-D-glucuronate + Rosuvastatin

Names: Glucuronidation of rosuvastatin in hepatocytes

Source identifiers: BiGG RSVGLUChc
MetaNetX MNXR162609
